# Nondepolarizing neuromuscular blocking agent
KEGG drug group DG03117

Class:
* Musculo-skeletal system agent
* DG02029  Muscle relaxant
* DG01696  Peripherally-acting muscle relaxant

Members:
* D01215  Alcuronium chloride (JAN/USAN/INN)
* Tubocurarine
* C07547  Tubocurarine
* D02207  Tubocurarine chloride (USP); Tubocurarine chloride hydrate (JAN)
* D08655  Tubocurarine chloride (INN)
* Pancuronium
* C07551  Pancuronium
* D00492  Pancuronium bromide (JP19/USP/INN)
* D02292  Gallamine triethiodide (USP)
* Vecuronium
* C07553  Vecuronium
* D00767  Vecuronium bromide (JAN/USP/INN)  <US>
* Atracurium
* C07548  Atracurium
* D00758  Atracurium besylate (USP); Atracurium besilate (INN)  <US>
* D04435  Hexafluorenium bromide (USAN); Hexafluronium bromide (INN)
* D00764  Pipecuronium bromide (JAN/USAN/INN)
* D00760  Doxacurium chloride (USAN/INN)
* D00765  Rocuronium bromide (JAN/USP/INN)  <JP/US>
* D00763  Mivacurium chloride (USAN/INN)
* D00759  Cisatracurium besylate (USP); Cisatracurium besilate (INN)  <US>
* Botulinum toxin
* D00783  Botulinum toxin type A (JAN)  <JP/US>
* D02735  RimabotulinumtoxinB (USAN); Botulinum toxin type B (JAN)  <US>
* D11405  PrabotulinumtoxinA (USAN)  <US>
* D08957  OnabotulinumtoxinA (USAN); EvabotulinumtoxinA (USAN)  <US>
* D09764  AbobotulinumtoxinA (USAN)
* D10012  Incobotulinumtoxin A (JAN/USAN)  <JP/US>
* D10921  DaxibotulinumtoxinA (USAN)
* D10949  LetibotulinumtoxinA (USAN)  <US>
* D10961  NivobotulinumtoxinA (USAN)
* D13185  TrenibotulinumtoxinE (JAN/USAN)
* D02204  Hexamethonium bromide (JAN/INN)
* D05703  Rapacuronium bromide (USAN/INN)
* D08553  Suxethonium chloride (INN)
